One subsystem of OptFlux repository model iSR432, a genome-scale metabolic model of an organism that the file does not name: 9 reactions.

reaction | equation | compartment | EC | gene rule | PMID
ATPphosphoribosyltransferase | ATP C10H12N5O13P3 + 5-Phospho-alpha-D-ribose 1-diphosphate => Diphosphate + 1-(5-Phosphoribosyl)-ATP | cytosol | 2.4.2.17 | - | -
phosphoribosyl-ATPpyrophosphatase | H2O + 1-(5-Phosphoribosyl)-ATP => H+ + Diphosphate + 1-(5-Phosphoribosyl)-AMP | cytosol | 3.6.1.31 | - | -
phosphoribosyl-AMPcyclohydrolase | H2O + 1-(5-Phosphoribosyl)-AMP => 1-(5-Phosphoribosyl)-5-[(5-phosphoribosylamino)methylideneamino]imidazole-4-carboxamide | cytosol | 3.5.4.19 | - | -
_1-(5-phosphoribosyl)-5-[(5-phosphoribosylamino)methylideneamino)imidazole-4-carboxamideisomerase(irreversible) | 1-(5-Phosphoribosyl)-5-[(5-phosphoribosylamino)methylideneamino]imidazole-4-carboxamide => 5-[(5-phospho-1-deoxyribulos-1-ylamino)methylideneamino]-1-(5-phosphoribosyl)imidazole-4-carboxamide | cytosol | 5.3.1.16 | - | -
Imidazole-glycerol-3-phosphatesynthase | gln-L + 5-[(5-phospho-1-deoxyribulos-1-ylamino)methylideneamino]-1-(5-phosphoribosyl)imidazole-4-carboxamide => 5-Amino-1-(5-Phospho-D-ribosyl)imidazole-4-carboxamide + D-erythro-1-(Imidazol-4-yl)glycerol 3-phosphate + glu-L + H+ | cytosol | 2.4.2.- | - | -
imidazoleglycerol-phosphatedehydratase | D-erythro-1-(Imidazol-4-yl)glycerol 3-phosphate => H2O + 3-(Imidazol-4-yl)-2-oxopropyl phosphate | cytosol | 4.2.1.19 | - | -
histidinol-phosphatetransaminase | glu-L + 3-(Imidazol-4-yl)-2-oxopropyl phosphate => 2-Oxoglutarate + L-Histidinol phosphate | cytosol | 2.6.1.9 | - | -
histidinol-phosphatase | H2O + L-Histidinol phosphate => L-Histidinol + Phosphate | cytosol | 3.1.3.15 | - | -
histidinoldehydrogenase | H2O + L-Histidinol + 2 NAD+ => 3 H+ + his-L + 2 NADH | cytosol | 1.1.1.23 | - | -

Subsystem: histidine metabolism